Possible Homo sapiens genes, matched automatically to the figure's text: IGF1, FSHR, IGF1R, PTEN, CTNNB1, FOXO1, MTOR

Caption: Schematic representation of cross talk between PKA, PI3K/AKT and WNT/CTNNB1 intracellular signaling pathways. AC = adenylyl cyclase, APC = adenomatosis polyposis coli, CREB = cAMP response element binding, DSH = disheveled, FOXO1 = forkhead box O1, FSH(R) = follicle stimulating hormone (receptor), FZD = frizzled, IGF1(R) = insulin-like growth factor-1 (receptor), LRP = low-density lipoprotein receptor-related protein, PDK = 3-phosphoinositide-dependent protein kinase, PI3K = phosphoinositide 3-kinase, PKA = protein kinase A, PTEN = phosphatase and tensin homolog, SFK = SRC family protein kinases, TCF/LEF = transcription factor, T-cell specific/lymphoid enhancer factor 1 and CTNNB1 = β-catenin.
Paper: Synergistic effects of Pten loss and WNT/CTNNB1 signaling pathway activation in ovarian granulosa cell tumor development and progression. Marie-Noëlle Laguë, et al. Carcinogenesis. 2008 Nov;29(11):2062-2072. PMC2577137, F1
Pathway figure: Cross talk between PKA, PI3K/AKT and WNT/CTNNB1 intracellular signaling pathways
